BAZ1B (bromodomain adjacent to zinc finger domain, 1B)
Signalling relations curated in SPIKE. Organism: Homo sapiens.

Member of: WICH (complex)
Upstream: ATM regulates (effect not stated) BAZ1B by phosphorylation [Matsuoka 2007, PMID 17525332]
Downstream: BAZ1B activates (+) H2AX by phosphorylation. Tyr 142 [Xiao 2008, PMID 19092802] [Barnett 2011, PMID 21326359]
Interacts with: PHLDA3 (Y2H) [PMID 17145710, 17353931]; SMARCA5 (Y2H) [PMID 16514417, 17145710]; BAZ2A (Y2H) [PMID 17145710]; MYO1A [PMID 16514417]; MYH1 (Y2H) [PMID 17145710]; POLR1B (Y2H) [PMID 17145710]; BAZ1A (Y2H) [PMID 11980720, 17145710]; SMARCC2 (IP) [PMID 16713569]